Organism: Saccharomyces cerevisiae S288C
Source: YMDB

## Reactions of these enzymes among the pathway's metabolites
1. ADP + phosphate + hydron <=> water + hydron + Adenosine triphosphate; enzyme: ATP synthase subunit beta, mitochondrial (ATP2)
2. Adenosine diphosphate + Phosphate + 4 Hydrogen Ion <=> Water + 3 Hydrogen Ion + Adenosine triphosphate; enzyme: ATP synthase subunit beta, mitochondrial (ATP2)
3. Pyrophosphate + water => phosphate + hydron; enzyme: Inorganic pyrophosphatase, mitochondrial (PPA2), Inorganic pyrophosphatase (IPP1)

## Proteins
External NADH-ubiquinone oxidoreductase 2, mitochondrial (NDE2, YDL085W, Q07500); External NADH-ubiquinone oxidoreductase 1, mitochondrial (NDE1, YMR145C, P40215); Rotenone-insensitive NADH-ubiquinone oxidoreductase, mitochondrial (NDI1, YML120C, P32340); Succinate dehydrogenase [ubiquinone] flavoprotein subunit, mitochondrial (SDH1, YKL148C, Q00711); Succinate dehydrogenase [ubiquinone] flavoprotein subunit 2, mitochondrial (YJL045W, P47052); Succinate dehydrogenase [ubiquinone] iron-sulfur subunit, mitochondrial (SDH2, YLL041C, P21801); V-type proton ATPase catalytic subunit A (TFP1, YDL185W, P17255); Plasma membrane ATPase 1 (PMA1, YGL008C, P05030); Plasma membrane ATPase 2 (PMA2, YPL036W, P19657); ATP synthase subunit beta, mitochondrial (ATP2, YJR121W, P00830); Inorganic pyrophosphatase, mitochondrial (PPA2, YMR267W, P28239); Inorganic pyrophosphatase (IPP1, YBR011C, P00817); Cytochrome b-c1 complex subunit Rieske, mitochondrial (RIP1, YEL024W, P08067); Cytochrome c oxidase subunit 7 (COX7, YMR256C, P10174); Cytochrome c oxidase subunit 7A (COX9, YDL067C, P07255); Cytochrome c oxidase subunit 2 (COX2, Q0250, P00410); Cytochrome c oxidase polypeptide 5A, mitochondrial (COX5A, YNL052W, P00424); Cytochrome c oxidase polypeptide 5B, mitochondrial (COX5B, YIL111W, P00425); Cytochrome c oxidase polypeptide VIII, mitochondrial (COX8, YLR395C, P04039); Cytochrome c oxidase subunit 3 (COX3, Q0275, P00420); Cytochrome c oxidase subunit 1 (COX1, Q0045, P00401)

## Metabolites
Heme; Flavin Mononucleotide; Ubiquinone Q1; Fumaric acid; Adenosine triphosphate; NAD; NADH; Copper(2+); Pyrophosphate; FAD; Succinic acid; NAD(+); FADH2; PPPi; hydron; water; oxygen; ubiquinol; phosphate; ADP; Protoheme IX; dioxygen; fumarate(2-); Heme O; QH(2); 2Fe-2S; 4Fe-4S; Heme D; ferroheme b; 3Fe-4S iron-sulfur cluster

Pathway: Oxidative phosphorylation (PW002461)